# Pi4ka, phosphatidylinositol 4-kinase, catalytic, alpha polypeptide (Mus musculus)

Lipid-related gene in the LIPID MAPS Proteome Database (LMP002810). Gene ID 224020. UniProt Q6DIC7.

Synonyms: Pik4ca
Map Location: 16 A3 16
Similarity: Contains PI3K/PI4K domain.
Similarity: Contains PIK helical domain.
GO function: 1-phosphatidylinositol 4-kinase activity (IBA)
GO process: phosphatidylinositol-mediated signaling (IEA)
GO component: extracellular vesicular exosome (IEA); plasma membrane (IBA)
Domains: Armadillo-type fold; Phosphatidylinositol 3-/4-kinase, catalytic domain; Phosphatidylinositol 3/4-kinase, conserved site; Phosphatidylinositol Kinase; Phosphoinositide 3-kinase, accessory (PIK) domain; Protein kinase-like domain